Ergothioneine
Mus musculus, Comparative Toxicogenomics Database, MeSH D004880

Ergothioneine results in decreased expression of mRNA:
- Gsr (PMID 38768835)

Interactions in context:
- Ergothioneine inhibits the reaction [Cisplatin results in decreased activity of ACHE protein] (PMID 20932872)
- [Ergothioneine co-treated with naphthalene] results in increased expression of GSR mRNA (PMID 38768835)
- naphthalene promotes the reaction [Ergothioneine results in decreased expression of GSR mRNA] (PMID 38768835)
- [Ergothioneine co-treated with naphthalene] results in decreased expression of SCGB1A1 mRNA (PMID 38768835)
- [Ergothioneine co-treated with naphthalene] results in increased expression of SLC22A4 mRNA (PMID 38768835)
- Ergothioneine inhibits the reaction [SLC22A4 protein results in increased abundance of and results in increased localization of Doxorubicin] (PMID 37453608)

Effects on cell and tissue processes:
- [Glucose affects amino acid metabolic process] which results in decreased abundance of Ergothioneine, in Islets of Langerhans (PMID 40638403)
- [Ergothioneine co-treated with naphthalene] affects glutathione metabolic process, in Lung (PMID 38768835)
- [[Ergothioneine co-treated with naphthalene] affects glutathione metabolic process] which affects the abundance of Glutathione Disulfide, in Lung (PMID 38768835)
- [Dextran Sulfate affects histidine metabolic process] which results in decreased abundance of Ergothioneine, in Testis (PMID 35093514)
- Ergothioneine inhibits the reaction [naphthalene results in increased necrotic cell death], in Bronchioles (PMID 38768835)
- Ergothioneine inhibits the reaction [naphthalene results in increased vacuole organization], in Bronchioles, Epithelial Cells (PMID 38768835)
